A KEGG ortholog group

Pathways
Pathways in cancer (map05200)
Thyroid cancer (map05216)

Diseases
Thyroid cancer (H00032)

This ortholog is coiled-coil domain-containing protein 6.
KEGG ortholog K09288
Symbol: CCDC6, PTC

Genes in model organisms
Homo sapiens (human): CCDC6
Mus musculus (house mouse): Ccdc6
Drosophila melanogaster (fruit fly): CG6664
Caenorhabditis elegans (nematode): T09B9.4
Rattus norvegicus (rat): Ccdc6
Danio rerio (zebrafish): ccdc6a, ccdc6b

References
Grieco M et al. Cloning and characterization of H4 (D10S170), a gene involved in RET rearrangements in vivo. Oncogene 9:2531-5 (1994) PMID:8058316
